Organism: Homo sapiens
Source: CORUM
Purification: anti bait coimmunoprecipitation
Reference: PMID 15064730

Subunits (5):
- TP53 (tumor protein p53): Cellular tumor antigen p53
- BLM (BLM RecQ like helicase): RecQ-like DNA helicase BLM
- MSH2 (mutS homolog 2): DNA mismatch repair protein Msh2
- MSH6 (mutS homolog 6): DNA mismatch repair protein Msh6
- RAD51 (RAD51 recombinase): DNA repair protein RAD51 homolog 1

Complex: MSH2/6-BLM-p53-RAD51 complex
MSH2/6 protein complex stimulates the ability of the Bloom's syndrome gene product, BLM, to process Holliday junctions in vitro, an activity that could also be regulated by p53. MSH6 colocalizes with BLM and p53 in hydroxyurea-induced RAD51 nuclear foci.
Functions: nucleus; DNA repair; DNA damage response
Disease: BLM is involved in Bloom's syndrome.
